SLC25A29 (Homo sapiens): relations recorded in Comparative Toxicogenomics Database
Pathway Commons computed the links between genes from records about chemicals. Many just mean that two genes share a chemical or a treatment in the cited papers.

SLC25A29 has its expression controlled by NOG [PMID 27188386]; PPARA [PMID 19710929].
SLC25A29 is affected by 2-methylcholine [PMID 21179406]; Arsenic [PMID 25304211]; CGP 52608 [PMID 28238834]; acrylamide [PMID 32763439]; aflatoxin B1 [PMID 27153756]; all-trans-retinoic acid [PMID 33167477]; benzo[a]pyrene [PMID 27901495]; bisphenol A [PMID 31601247]; coumestrol [PMID 19167446]; diazinon [PMID 22964155]; dicrotophos [PMID 28302478]; dorsomorphin [PMID 27188386]; fulvestrant [PMID 31601247]; gemcitabine [PMID 17039268]; leflunomide [PMID 28988120, 29427785]; methylarsonous acid [PMID 24625837]; paracetamol [PMID 25704631, 29067470, 33387578]; perfluorohexanesulfonic acid [PMID 25812627]; perfluorononanoic acid [PMID 25812627]; perfluorooctane-1-sulfonic acid [PMID 21251948, 25812627]; perfluorooctanoic acid [PMID 25812627]; pirinixic acid [PMID 19710929]; progesterone [PMID 21540246]; silicon dioxide [PMID 25895662]; sodium arsenite [PMID 29361514, 34032870].
SLC25A29 is affected by sulforaphane [PMID 31838189]; sunitinib [PMID 31533062]; temozolomide [PMID 31758290]; testosterone [PMID 33359661]; trichostatin A [PMID 26272509, 27188386]; valproic acid [PMID 23179753, 24383497, 26272509, 27188386, 28001369, 29154799].
SLC25A29 is in a complex with RORA.